Glycan: Ap8-Cer
KEGG glycan G02803
Also called: (Gal)1 (GalNAc)3 (Glc)1 (GlcNAc)2 (Man)1 (Cer)1

## Properties
  Mass: 1502.4 (Cer)
  Composition: (Gal)1 (GalNAc)3 (Glc)1 (GlcNAc)2 (Man)1 (Cer)1

## Cross-references
  CCSD
  GlyTouCan: G03732ES
  JCGGDB: JCGG-STR027402
  LipidBank: GSG2023
